Acetyl-CoA synthetase (Acyl-CoA synthetase short chain family member 2, acss2, UniProt F1QAA7)

Organism: not recorded

Reactions catalysed
Acetyl adenylate + Coenzyme A <=> Adenosine monophosphate + Acetyl-CoA
Acetyl adenylate + Pyrophosphate <=> Acetic acid + Adenosine triphosphate